MNXR196774: reaction in the MetaNetX namespace

Reaction: D-tagatopyranose (MNXM1364099) = keto-D-sorbose (MNXM5703)
Mass and charge balanced.

The same reaction in each source database:
- ModelSEED rxn45222: D-Tagatose = Sorbose
